Regulon: AdcR regulon
Species: Streptococcus mutans UA159
Database: RegPrecise 3
Biological process: Zinc homeostasis
Effector: Zinc ion, (Zn2+)
Regulator family: MarR
Regulator locus tag: SMU.1995c
Regulog: AdcR - Streptococcaceae
Regulator type: Transcription factor
Regulation mode: repressor
Size: 4 genes in 2 operons
Method: comparative genomics reconstruction; positions are relative to the first gene's start codon

Regulated operons:
- adcR-adcC-adcB. Site: AATTAACTGGTTAATT at -32 (score 5.9). Genes: adcR (SMU.1995c): Zinc homeostasis trancsriptional regulator AdcR, MarR family; adcC (SMU.1994): Zinc ABC transporter, ATP-binding protein; adcB (SMU.1993): Zinc ABC transporter, permease protein.
- adcA. Site: AATTAACCAGTTAAGT at -29 (score 5.8). Genes: adcA (SMU.1302): Zinc ABC transporter, substrate-binding protein.
